FAM64A: innate immunity interactions
Curated in InnateDB. Organism: Homo sapiens.

- APP physically associates with FAM64A (physical association). protein array, PMID 21832049